methylglyoxal degradation III (PW002079)

Organism: Escherichia coli K-12 MG1655
Source: ECMDB

Proteins
Glycerol dehydrogenase (gldA, b3945, P0A9S5); Uncharacterized protein yghZ (yghZ, b3001, Q46851)

Metabolites
Hydrogen ion; NAD; NADH; NADP; NADPH; Propylene glycol; Pyruvaldehyde